papla-GEM: Phagosome
Organism: Papiliotrema laurentii
2 reactions.

1. V-ATPase, Golgi, EC 3.1.-.-, 3.6.3.14
   ATP [cytoplasm] + H+ [cytoplasm] + H2O [cytoplasm] => ADP [cytoplasm] + 2 H+ [Golgi] + phosphate [cytoplasm]

2. V-ATPase, vacuole, EC 3.1.-.-, 3.6.3.14
   ATP [cytoplasm] + H+ [cytoplasm] + H2O [cytoplasm] => ADP [cytoplasm] + 2 H+ [vacuole] + phosphate [cytoplasm]